A biochemical reaction

[Equation]
CDP-choline + 1-Alkenyl-2-acylglycerol <=> CMP + Plasmenylcholine

[Compounds]
* CMP (C00055, C9H14N3O8P)
* CDP-choline (C00307, C14H26N4O11P2)
* Plasmenylcholine (C00958, C11H21NO7PR2)
* 1-Alkenyl-2-acylglycerol (C03454, C6H8O4R2)

[Substrate-product pairs]
* CMP / CDP-choline (RC00002)
* Plasmenylcholine / 1-Alkenyl-2-acylglycerol (RC00017)

[Pathways]
* Ether lipid metabolism (map00565)
* Metabolic pathways (map01100)

The reaction described above: CDPcholine:1-alkenyl-2-acylglycerol cholinephosphotransferase
KEGG reaction R03110

[Enzymes]
* 1-alkenyl-2-acylglycerol choline phosphotransferase (EC 2.7.8.22)

[Cross-references]
* RHEA: 36230
